Organism: Homo sapiens
Source: UbiBrowser, known E3 ligase substrates

Substrates (1):
- NPRL2 (NPR2 like, GATOR1 complex subunit): PMID 36528027

E3 family: DCAF
E3 ubiquitin ligase: WDR24 (WD repeat domain 24)
